TNFRSF25: innate immunity interactions
Curated in InnateDB. Organism: Homo sapiens.

TNFRSF25 (DR3) physically associates with TNFSF15 (TL1A) (physical association). anti bait coimmunoprecipitation, epithelial cell, embryonic kidney cell line, PMID 20403353